Curated chemical-gene interactions, Comparative Toxicogenomics Database
Organism: Mus musculus

Interactions in context:
- the compound inhibits the reaction [lipopolysaccharide, Escherichia coli O111 B4 results in increased secretion of CCL2 protein] (PMID 21426947)
- the compound inhibits the reaction [Lipopolysaccharides results in increased phosphorylation of CHUK protein] (PMID 21048310)
- the compound inhibits the reaction [lipopolysaccharide, Escherichia coli O111 B4 results in increased secretion of IL1B protein] (PMID 21426947)
- the compound inhibits the reaction [lipopolysaccharide, Escherichia coli O111 B4 results in increased secretion of IL6 protein] (PMID 21426947)
- the compound inhibits the reaction [lipopolysaccharide, Escherichia coli O111 B4 results in increased phosphorylation of JAK2 protein] (PMID 21426947)
- the compound inhibits the reaction [Lipopolysaccharides results in increased phosphorylation of MAPK1 protein] (PMID 21048310)
- the compound inhibits the reaction [Lipopolysaccharides results in increased phosphorylation of MAPK3 protein] (PMID 21048310)
- the compound inhibits the reaction [Lipopolysaccharides results in increased phosphorylation of MAPK8 protein] (PMID 21048310)
- the compound inhibits the reaction [Lipopolysaccharides results in increased phosphorylation of NFKBIA protein] (PMID 21048310)
- the compound inhibits the reaction [lipopolysaccharide, Escherichia coli O111 B4 results in increased expression of NOS2 mRNA] (PMID 21426947)
- the compound inhibits the reaction [lipopolysaccharide, Escherichia coli O111 B4 results in increased expression of NOS2 protein] (PMID 21426947)
- the compound inhibits the reaction [Lipopolysaccharides results in increased expression of NOS2 protein] (PMID 21048310)
- the compound inhibits the reaction [lipopolysaccharide, Escherichia coli O111 B4 results in increased expression of PTGS2 protein] (PMID 21426947)
- the compound inhibits the reaction [Lipopolysaccharides results in increased expression of PTGS2 protein] (PMID 21048310)
- the compound inhibits the reaction [lipopolysaccharide, Escherichia coli O111 B4 results in increased phosphorylation of and affects the localization of STAT1 protein] (PMID 21426947)
- the compound inhibits the reaction [lipopolysaccharide, Escherichia coli O111 B4 results in increased phosphorylation of and affects the localization of STAT3 protein] (PMID 21426947)

Effects on cell and tissue processes:
- the compound inhibits the reaction [Lipopolysaccharides results in increased NF-kappaB binding], in Macrophages (PMID 21048310)
- the compound inhibits the reaction [Lipopolysaccharides results in increased positive regulation of nitric oxide biosynthetic process], in Macrophages (PMID 21048310)

Compound: arctigenin (MeSH C071942)
